Ckap2 (MGI:MGI:1931797)
Organism: Mus musculus
Type: Gene Ontology causal activity model

Annotated activities:
- Ckap2 has no recorded molecular function [no data found: GO_REF:0000015]
- Ckap2 acts causally upstream of or within mitotic cytokinesis [sequence orthology: GO_REF:0000008]
- Ckap2 acts causally upstream of or within positive regulation of transcription by RNA polymerase II [sequence orthology: GO_REF:0000008]
- Ckap2 acts causally upstream of or within negative regulation of microtubule depolymerization [direct assay: PMID 16061649]
Other statements:
- Ckap2 (located in microtubule cytoskeleton (part of fibroblast)) [direct assay: PMID 16061649]
- Ckap2 (located in microtubule cytoskeleton) [sequence orthology: GO_REF:0000008]